TPM4: innate immunity interactions
Curated in InnateDB. Organism: Homo sapiens.

- IL7R interacts with TPM4 (physical association). anti bait coimmunoprecipitation, CD4-positive helper T cell, PMID 20167604
- Ubiquitination reaction involving TPM4 and UBB (ubiquitination reaction). ubiquitinase assay, T cell, T-lymphocyte cell line, PMID 24816145